One subsystem of iACB23LX: Novel high-quality model of A. baumannii ATCC 17978 (BioModels MODEL2309120001), a genome-scale metabolic model of Acinetobacter baumannii ATCC 17978: 26 reactions and 22 genes.

1. N-acetylmuramate 6-phosphate hydrolase, EC 4.2.1.126
   N-acetylmuramate 6-phosphate + H2O => N-Acetyl-D-glucosamine 6-phosphate + D-Lactate  (cytosol)
   Rhea 26410, 26411; KEGG R08555; MetaNetX MNXR95273

2. N-acetylglucosamine-6-phosphate deacetylase, EC 3.5.1.25
   N-Acetyl-D-glucosamine 6-phosphate + H2O => Acetate + D-Glucosamine 6-phosphate  (cytosol)
   Rhea 22936, 22937; KEGG R02059; MetaNetX MNXR95528

3. Phosphoglucosamine mutase, EC 5.4.2.10
   D-Glucosamine 1-phosphate <=> D-Glucosamine 6-phosphate  (cytosol)
   Genes: YP_001086311.1
   Rhea 23424, 23425; KEGG R02060; MetaNetX MNXR102526

4. N-acetylmannosamine 6-phosphate epimerase, EC 5.1.3.9
   N-Acetyl-D-mannosamine 6-phosphate <=> N-Acetyl-D-glucosamine 6-phosphate  (cytosol)
   Rhea 25257, 25258; KEGG R02087; MetaNetX MNXR95804

5. Glucosamine-1-phosphate N-acetyltransferase, EC 2.3.1.157, 2.3.1.4
   Acetyl-CoA + D-Glucosamine 1-phosphate => N-Acetyl-D-glucosamine 1-phosphate + CoA + H+  (cytosol)
   Genes: YP_001083151.1 or YP_001086384.1
   KEGG R05332; MetaNetX MNXR99841

6. UDP-N-acetylglucosamine diphosphorylase, EC 2.7.7.23
   N-Acetyl-D-glucosamine 1-phosphate + H+ + UTP => Diphosphate + UDP-N-acetyl-D-glucosamine  (cytosol)
   Genes: YP_001083151.1 or YP_001086384.1
   KEGG R00416; MetaNetX MNXR105033

7. UDP-N-acetyl-D-glucosamine 2-epimerase (Hydrolysis), EC 3.2.1.183, 5.1.3.14, 5.1.3.7
   H2O + UDP-N-acetyl-D-glucosamine <=> N-Acetyl-D-mannosamine + H+ + UDP  (cytosol)
   Genes: YP_001085509.1
   Rhea 30683, 30684; KEGG R00414; MetaNetX MNXR105025

8. UDP-N-acetylglucosamine 4-epimerase, EC 5.1.3.2, 5.1.3.7
   UDP-N-acetyl-D-glucosamine <=> UDP-N-acetyl-D-galactosamine  (cytosol)
   Genes: YP_001083162.1
   KEGG R00418; MetaNetX MNXR105027

9. UDP-N-acetylglucosamine 1-carboxyvinyltransferase, EC 2.5.1.7
   Phosphoenolpyruvate + UDP-N-acetyl-D-glucosamine => Phosphate + UDP-N-acetyl-3-O-(1-carboxyvinyl)-D-glucosamine  (cytosol)
   Genes: YP_001083731.2
   Rhea 18681, 18682; KEGG R00660; MetaNetX MNXR105032

10. UDP-N-acetylenolpyruvoylglucosamine reductase, EC 1.3.1.98
   H+ + NADPH + UDP-N-acetyl-3-O-(1-carboxyvinyl)-D-glucosamine => NADP+ + UDP-N-acetylmuramate  (cytosol)
   Genes: YP_001085079.1
   Rhea 12248, 12249; KEGG R03192; MetaNetX MNXR141027

11. UDP-N-acetylglucosamine 2-epimerase, EC 5.1.3.14
   UDP-N-acetyl-D-glucosamine <=> UDP-N-acetyl-D-mannosamine  (cytosol)
   Genes: YP_001085905.1
   Rhea 17213, 17214; KEGG R00420; MetaNetX MNXR141025

12. UDP-N-acetyl-D-glucosamine:NAD+ 6-oxidoreductase
   UDP-N-acetyl-D-glucosamine + 2 NAD+ + H2O => UDP-N-acetyl-2-amino-2-deoxy-D-glucuronate; + 2 NADH  (cytosol)
   Genes: YP_001083149.1
   KEGG R00421

13. UDP-N-acetyl-2-amino-2-deoxy-alpha-D-glucuronate:NAD+ 3-oxidoreductase
   UDP-N-acetyl-2-amino-2-deoxy-D-glucuronate; + NAD+ => UDP-2-acetamido-2-deoxy-alpha-D-ribo-hex-3-uluronate; + H+ + NADH  (cytosol)
   Genes: YP_001083150.1
   KEGG R10140

14. UDP-2-acetamido-3-amino-2,3-dideoxy-alpha-D-glucuronate:2-oxoglutarate aminotransferase
   UDP-2-acetamido-2-deoxy-alpha-D-ribo-hex-3-uluronate; + L-Glutamate <=> UDP-2-acetamido-3-amino-2,3-dideoxy-alpha-D-glucuronate + 2-Oxoglutarate + H+  (cytosol)
   Genes: YP_001083152.1
   KEGG R10141

15. UTP-glucose-1-phosphate uridylyltransferase (irreversible), EC 2.7.7.64, 2.7.7.9
   D-Glucose 1-phosphate + H+ + UTP => Diphosphate + UDPglucose  (cytosol)
   Genes: YP_001083159.1
   Rhea 19889, 19890; KEGG R00289; MetaNetX MNXR143121

16. UDPglucose 4-epimerase, EC 5.1.3.2
   UDPglucose <=> UDPgalactose  (cytosol)
   Genes: YP_001083162.1 or YP_001083747.1 or YP_001085016.1
   Rhea 22168, 22169; KEGG R00291; MetaNetX MNXR143428

17. UDPglucose 6-dehydrogenase, EC 1.1.1.22
   H2O + 2 NAD+ + UDPglucose => UDP-D-glucuronate + 3 H+ + 2 NADH  (cytosol)
   Genes: YP_001083160.1
   Rhea 23596, 23597; KEGG R00286; MetaNetX MNXR141783

18. Glutamine-fructose-6-phosphate transaminase, EC 2.6.1.16
   D-Fructose 6-phosphate + L-Glutamine => D-Glucosamine 6-phosphate + L-Glutamate  (cytosol)
   Genes: YP_001086386.1
   KEGG R00768; MetaNetX MNXR100107

19. Mannose-1-phosphate guanylyltransferase (GDP), EC 2.7.7.22
   GDP + H+ + D-Mannose 1-phosphate => GDP-D-mannose + Phosphate  (cytosol)
   Genes: YP_001084578.1
   Rhea 12905, 12906; KEGG R00883; MetaNetX MNXR101376

20. Phosphomannomutase, EC 5.4.2.8
   D-Mannose 1-phosphate <=> D-Mannose 6-phosphate  (cytosol)
   Genes: YP_001083163.1 or YP_001083921.1
   Rhea 11140, 11141; KEGG R01818; MetaNetX MNXR101729

21. Hexosaminidase, EC 3.2.1.52
   Chitobiose + H2O => 2 N-Acetyl-D-glucosamine  (cytosol)
   Genes: YP_001083547.1
   Rhea 30671, 30672; KEGG R00022, R06141; MetaNetX MNXR95628

22. N-acetylglucosamine kinase, EC 2.7.1.59
   N-Acetyl-D-glucosamine + ATP => N-Acetyl-D-glucosamine 6-phosphate + ADP + H+  (cytosol)
   Rhea 17417, 17418; KEGG R01201; MetaNetX MNXR95249

23. ATP:N-acetyl-D-glucosamine 1-phosphotransferase
   N-Acetyl-D-glucosamine + ATP => N-Acetyl-D-glucosamine 1-phosphate + ADP + H+  (cytosol)
   Genes: YP_001084577.1
   KEGG R08968

24. N-acetyl-D-muramate 6-phosphate phosphohydrolase
   H2O + N-acetylmuramate 6-phosphate => N-Acetylmuramate; + Phosphate  (cytosol)
   Genes: YP_001083132.1
   KEGG R11785

25. ATP:N-acetyl-D-muramate 1-phosphotransferase
   N-Acetylmuramate; + ATP => N-Acetylmuramic acid alpha-1-phosphate; + ADP + H+  (cytosol)
   Genes: YP_001084577.1
   KEGG R11024

26. UTP:N-acetyl-alpha-D-muramate-1-phosphate uridylyltransferase
   N-Acetylmuramic acid alpha-1-phosphate; + UTP + H+ => UDP-N-acetylmuramate + Diphosphate  (cytosol)
   Genes: YP_001084578.1
   KEGG R11025

Subsystem: Amino sugar and nucleotide sugar metabolism